Caption: Negative feedback regulation of MAPK signaling mediated by an RNA-binding protein Rnc1. Rnc1 binds to the UCAU repeats located in the 3′-UTR of the Pmp1 mRNA. The activated Pmk1 phosphorylates Rnc1, leading to the enhanced activity of Rnc1, thereby binding to and stabilizing an otherwise unstable Pmp1 mRNA. Upregulated Pmp1 dephosphorylates and inactivates Pmk1, thus creating a negative-feedback loop that regulates the MAPK signalling.
Paper: Role of RNA-Binding Proteins in MAPK Signal Transduction Pathway. Reiko Sugiura, et al. J Signal Transduct. 2011;2011:109746. PMC3135068, F2
Pathway figure: Negative feedback regulation of MAPK signaling mediated by an RNA-binding protein Rnc1
